Relations of Homo sapiens TIMP2 in Comparative Toxicogenomics Database, through Pathway Commons
This database curates links between chemicals and genes. Its gene-to-gene pairs are inferred by rule, often only because both genes are linked to the same chemical, so the cited papers may not show a direct effect.

TIMP2 changes the state of MMP2 [PMID 2269296, 7981201, 8314771, 8530478, 8804571, 18055817].
TIMP2 controls expression of COL1A1 [PMID 18055817]; COL4A1 [PMID 18055817]; LAMA4 [PMID 18055817].
TIMP2 has its expression controlled by CYP4Z1; ESR1 [PMID 33631300]; NOG [PMID 27188386]; TGFB1 [PMID 35366062]; TNF; VEGFA [PMID 25447407].
TIMP2 is affected by 1,1,1-Trichloro-2-(o-chlorophenyl)-2-(p-chlorophenyl)ethane [PMID 26225806]; 1-naphthyl isothiocyanate [PMID 27344345]; 17beta-estradiol [PMID 19167446, 19956873, 22217510, 33631300]; 2,3,7,8-tetrachlorodibenzodioxine [PMID 15667827, 17586704, 19684285, 20106945, 21632981]; 24,25-Dihydroxyvitamin D [PMID 18379402]; Arsenic [PMID 24675094, 25304211]; Arsenic Trioxide [PMID 15962302, 16624393, 22521957]; CGP 52608 [PMID 28238834]; Cinobufagin [PMID 35447139]; Delta(9)-tetrahydrocannabinol [PMID 37567336]; Enterolactone [PMID 19167446]; Glucose [PMID 21367880, 26179980]; HET0016 [PMID 22841774]; Isoangustone A [PMID 21367880]; LY294002 [PMID 19956873]; Lactic Acid [PMID 30851411]; N(alpha)-methyl-L-tryptophan [PMID 31054353]; N-methyl-4-phenylpyridinium [PMID 19883732]; NORCANTHARIDIN [PMID 16681930]; Radon [PMID 32949624]; SB 203580 [PMID 27060453]; Selenium [PMID 17390030, 21144892]; Shikonin [PMID 37268198]; T-2 toxin [PMID 21144892]; U0126 [PMID 22841774].
TIMP2 is affected by Zinc deficiency [PMID 18593933]; acetylsalicylic acid [PMID 15928584, 18971601]; aflatoxin B1 [PMID 20106945, 30157460]; all-trans-retinoic acid [PMID 16129123, 16788091, 24374174]; anthra[1,9-cd]pyrazol-6(2H)-one [PMID 27060453]; aristolochic acid A [PMID 33212167]; batimastat [PMID 15632106]; benomyl [PMID 25530041]; benzene [PMID 31154059]; benzo[a]pyrene [PMID 20106945, 21632981, 22316170, 27901495, 31154059, 33429317]; benzo[e]pyrene [PMID 30157460]; beta-naphthoflavone [PMID 32151702]; bis(2-ethylhexyl) phthalate [PMID 19956873]; bisdemethoxycurcumin [PMID 18495463]; bisphenol A [PMID 19956873, 25181051, 30303745, 30951980, 32156529, 32981897 and 2 more]; cadmium atom [PMID 31154059, 33559965]; calcitriol [PMID 16002434]; cannabidiol [PMID 37567336]; carbamazepine [PMID 25979313]; carbendazim [PMID 25530041]; cobalt dichloride [PMID 17553155, 19320972]; copper(II) sulfate [PMID 19549813]; coumarin [PMID 32578917]; coumestrol [PMID 19167446]; curcumin [PMID 17996675].
TIMP2 is affected by cyclosporin A [PMID 20106945, 21632981, 25562108, 27344345, 27989131]; deguelin [PMID 25322282]; demethoxycurcumin [PMID 18495463]; diallyl disulfide [PMID 20600798]; diallyl trisulfide [PMID 24084732]; diazinon [PMID 22964155]; diisononyl phthalate [PMID 31154059]; dimethyl sulfoxide [PMID 35366062]; dorsomorphin [PMID 27188386]; doxorubicin [PMID 15033991, 29803840]; ferric oxide [PMID 24885771]; fexofenadine [PMID 15663564]; fulvestrant [PMID 19956873]; genistein [PMID 15754008]; hydralazine [PMID 17183730]; hydrogen peroxide [PMID 20044591]; juglone [PMID 29992683]; lead(0) [PMID 28903495]; lipopolysaccharide [PMID 35953652]; menadione [PMID 20044591]; mesalamine [PMID 10743803]; methapyrilene [PMID 30157460]; methylmercury chloride [PMID 23179753, 28001369]; methylparaben [PMID 28382686]; mono(2-ethylhexyl) phthalate [PMID 33631300].
TIMP2 is affected by nickel sulfate [PMID 15020194]; niclosamide [PMID 30143678]; nitric oxide [PMID 18796497]; norethisterone acetate [PMID 22217510]; ochratoxin A [PMID 14994279, 29098329]; oxidopamine [PMID 19883732]; paracetamol [PMID 22230336]; perfluorobutyric acid [PMID 36251517]; perfluorooctanoic acid [PMID 36251517]; phenylmercury acetate [PMID 26272509, 27188386]; phorbol 13-acetate 12-myristate [PMID 19969058]; plumbagin [PMID 36336213]; potassium dichromate [PMID 23718831]; progesterone [PMID 26604029]; propanal [PMID 26079696]; propofol [PMID 35953652]; quercetin [PMID 15309432, 21632981]; solasodine [PMID 28283413]; sulfapyridine [PMID 10743803]; sulforaphane [PMID 26833863]; sunitinib [PMID 31533062]; tebuconazole [PMID 26852204]; temozolomide [PMID 31758290]; tetracaine [PMID 37806380]; thymoquinone [PMID 27060453].
TIMP2 is affected by triclosan [PMID 26604029]; tris(2-butoxyethyl) phosphate [PMID 29024780]; urethane [PMID 28818685]; valproic acid [PMID 17183730, 23179753, 24935251, 25979313, 27188386, 28001369 and 1 more]; vorinostat [PMID 19509267]; wortmannin [PMID 22841774]; zoledronic acid [PMID 28871336].
TIMP2 is in a complex with RORA.